Automatic matches of the figure's words to Homo sapiens gene names (unchecked): PRKAA1, PRKAA2, PRKAB1, PRKAB2, PRKAG1, PRKAG2, PRKAG3, SLC2A4, PRKAR1A, PRKAR1B, PRKAR2A, PRKAR2B, PRKACA, PRKACB, PRKACG, AKT1, AKT2, AKT3, PIK3CA, PIK3CB, PIK3CD, PIK3CG, PIK3R3, PIK3R4, PIK3R5, PIK3R6, PIK3R1, PIK3R2, SLC2A2, G6PC1, G6PC2, G6PC3, PCK2, DPP4, FAP

Caption: Flavonoids exerting antidiabetic activity via different mechanistic pathways: Flavonoids increase insulin secretion and improve β-cell function via the PI3K/AKT signaling pathway; increase GLUT-4 translocation through AMPK activation to increase glucose uptake in adipose tissues and skeletal muscles; activate PPAR-γ expression to decrease insulin resistance; activate cAMP/PKA pathway to reduce blood glucose levels and improve glucose tolerance; increase glutathione peroxidase activity to reduce HbA1c levels; decrease G-6-Pase, PEPCK, glycogen phosphorylase, fructose 1,6-biphosphatase and DPP-IV activity in liver to decrease gluconeogenesis, glycogenolysis, and glycoslysis; inhibit SGLT pathway in kidney to decrease renal glucose reabsorption; inhibit GLUT-2, α-amylase and α-glucosidase activity to decrease glucose absorption in the small intestine.
Paper: Pharmacologically Active Phytomolecules Isolated from Traditional Antidiabetic Plants and Their Therapeutic Role for the Management of Diabetes Mellitus. Prawej Ansari, et al. Molecules. 2022 Jul;27(13):4278. PMC9268530, F1
Pathway figure: Pharmacologically Active Phytomolecules Isolated from Traditional Antidiabetic Plants and Their Therapeutic Role for the Management of Diabetes Mellitus
